and2 (ZFIN:ZDB-GENE-041105-2)
GO-CAM causal activity model. Organism: Danio rerio.

Annotated activities:
- and2 acts causally upstream of or within cartilage development [PMID 20574421]
- and2 acts causally upstream of or within fin development [PMID 20574421]